Gibberellin A51 (cpd08663) in ModelSEED biochemistry

formula C19H23O5, charge -1, mass 331.0; SMILES C=C1C[C@]23C[C@H]1CC[C@H]2[C@@]12C[C@H](O)C[C@](C)(C(=O)O1)[C@H]2[C@@H]3C(=O)[O-]; InChIKey HHDWSDSMWJQURA-GBNXXHSSSA-M

Synonyms: GA51

KEGG C11865; MetaCyc CPD-482

Formed in:
- O2 + 2-Oxoglutarate + Gibberellin A9 => CO2 + Succinate + Gibberellin A51 (rxn04210, EC 1.14.11.-, 1.14.11.13)
- 70 O2 + 89 2-Oxoglutarate + 70 Gibberellin A9 => 70 CO2 + 70 Succinate + 75 Gibberellin A51 (rxn31506)
Consumed in:
- Gibberellin A51 <=> 3 H+ + Gibberellin A51-catabolite (rxn04216, EC 1.14.11.13)
- O2 + 2-Oxoglutarate + Gibberellin A51 => H2O + CO2 + Succinate + H+ + Gibberellin A51-catabolite (rxn23721, EC 1.14.11.-)
- O2 + 2-Oxoglutarate + Gibberellin A51 => CO2 + Succinate + Gibberellin A51-catabolite (rxn30796)